Reaction: Oleoyl-CoA + sn-1-Monooleoylglycerol <-> Coenzyme A + sn-1,2-Dioleoylglycerol (SABIO-RK)

Homo sapiens: 2-acylglycerol O-acyltransferase (EC 2.3.1.22), MOGAT2 (Q3SYC2). Source: MGAT2, a monoacylglycerol acyltransferase expressed in the small intestine (PMID 12621063).
  Oleoyl-CoA + sn-1-Monooleoylglycerol => sn-1,2-Dioleoylglycerol + Coenzyme A; recombinant; pH 7.4; concentration(sn-1-Monooleoylglycerol) 0 to 0.0004 M, Km(sn-1-Monooleoylglycerol) 4.5e-05 M, concentration(unknown compound) 0.5 mg/ml, concentration(Oleoyl-CoA) 5e-05 M
  Oleoyl-CoA + sn-1-Monooleoylglycerol => Coenzyme A + sn-1,2-Dioleoylglycerol; recombinant; pH 7.4; concentration(unknown compound) 0.5 mg/ml, concentration(sn-1-Monooleoylglycerol) 0.0001 M, concentration(Oleoyl-CoA) 0 to 0.0004 M, Km(Oleoyl-CoA) 4e-05 to 4.5e-05 M